Pathway figure: IL-33 signaling
Paper: A network map of IL-33 signaling pathway. Sneha M. Pinto, et al. J Cell Commun Signal. 2018 Sep;12(3):615-624. PMC6039344, F1
Automatic matches of the figure's words to Homo sapiens gene names (unchecked): IL33, MYD88, FBXL19, PTK2, IRAK4, TMED1, MTOR, MAPK3, JUN, RELA, FOS, NFKB1, TGFB1, FLG, PLAU, IL13, ARG1, MMP3, TSLP, AREG, CCL22, TNF, ABCG1, CDKN2B, IL6, IL33R, PCNA, TNFSF11, CCL17, CCL11, CCL2, SELE, CCL20, CSF2, SIGIRR, IL4, RETNLB, CCL24, NOS2

Caption: Schematic representation of IL-33 signaling. The pathway map represents ligand-receptor interactions and the downstream molecular events regulated by IL-33 including molecular association, catalysis, translocation and gene regulation events. These events are color coded as described in the pathway legend. Solid arrows indicate direct reactions and dashed arrows indicate reactions that occur through currently unknown mechanisms. Information pertaining to site and residue of post-translational modification are also included in the pathway map
